Type: small molecule
Organism: Homo sapiens

Curated causal relations that act on it:
- DIO (protein family: DIO1, DIO3, DIO2) up-regulates the quantity of [this small molecule] by small molecule catalysis.
  Evidence (PMID 12746313; Homo sapiens, COS cell; inferred from family member): Human type III iodothyronine deiodinase (D3) catalyzes the conversion of T(4) to rT(3) and of T(3) to 3, 3'-diiodothyronine (T2) by inner-ring deiodination. Like types I and II iodothyronine deiodinases, D3 protein contains selenocysteine (SeC) in the highly conserved core catalytic center at amino acid position 144.

Regulated entity: 3,3'-diiodothyronine
Identifier: CHEBI:35430